type VI secretion system protein ImpN
KEGG ortholog K11889
Symbol: impN
EC: 2.7.11.1

[Functional classification]
* KEGG Orthology (KO) > Brite Hierarchies > Protein families: metabolism > Protein kinases
* KEGG Orthology (KO) > Brite Hierarchies > Protein families: signaling and cellular processes > Secretion system
* Enzymes > 2. Transferases > 2.7  Transferring phosphorus-containing groups > 2.7.11  Protein-serine/threonine kinases > 2.7.11.1  non-specific serine/threonine protein kinase
* Protein kinases > Serine/threonine kinases: Other > Bacterial family
* Secretion system > Type VI secretion system > Imp/Vas secretion system related proteins

[References]
* Filloux A et al. The bacterial type VI secretion machine: yet another player for protein transport across membranes. Microbiology 154:1570-83 (2008) doi:10.1099/mic.0.2008/016840-0
* Ma LS et al. Agrobacterium tumefaciens deploys a superfamily of type VI secretion DNase effectors as weapons for interbacterial competition in planta. Cell Host Microbe 16:94-104 (2014) doi:10.1016/j.chom.2014.06.002
